# Dec-9-enoyl-[acyl-carrier protein] + 2 Reduced ferredoxin + Oxygen + 2 H+ <=> Dec-9-ynoyl-[acyl-carrier protein] + 2 Oxidized ferredoxin + 2 H2O
KEGG reaction R12717

Equation
Dec-9-enoyl-[acyl-carrier protein] + 2 Reduced ferredoxin + Oxygen + 2 H+ <=> Dec-9-ynoyl-[acyl-carrier protein] + 2 Oxidized ferredoxin + 2 H2O

Compounds
* H2O (C00001, H2O)
* Oxygen (C00007, O2)
* H+ (C00080, H)
* Reduced ferredoxin (C00138)
* Oxidized ferredoxin (C00139)
* Dec-9-enoyl-[acyl-carrier protein] (C22343, C10H17OSR)
* Dec-9-ynoyl-[acyl-carrier protein] (C22354, C10H15OSR)

Enzymes
* decanoyl-[acyl-carrier protein] acetylenase (EC 1.14.19.78)

Comment
* the second step of two-step reaction (see R12715, R12716+R12717)
